Relations of Homo sapiens PAG1 in Comparative Toxicogenomics Database, through Pathway Commons
This database curates links between chemicals and genes. Its gene-to-gene pairs are inferred by rule, often only because both genes are linked to the same chemical, so the cited papers may not show a direct effect.

PAG1 has its expression controlled by NOG [PMID 27188386]; TGFB1 [PMID 30165855].
PAG1 is affected by 17beta-estradiol [PMID 20660070, 30165855]; 4,4'-sulfonyldiphenol [PMID 31601247]; Arsenic [PMID 25304211]; BKM120 [PMID 36139627]; CGP 52608 [PMID 28238834]; Copper [PMID 20971185]; FR900359 [PMID 37730182]; N(alpha)-methyl-L-tryptophan [PMID 31054353]; S-(1,2-dichlorovinyl)-L-cysteine [PMID 35811015]; acetylsalicylic acid [PMID 15928584]; aflatoxin B1 [PMID 19770486, 27153756, 30157460]; all-trans-retinoic acid [PMID 33167477]; benzatropine [PMID 34122009]; benzo[a]pyrene [PMID 19770486, 20064835, 27901495]; birabresib [PMID 35486664]; bis(2-ethylhexyl) phthalate [PMID 31163220]; bisphenol A [PMID 29275510, 30951980, 33670352, 34585602]; butanal [PMID 26079696]; cadmium atom [PMID 21120746]; carbamazepine [PMID 25979313]; cisplatin [PMID 27594783]; crotonaldehyde [PMID 20471460]; diuron [PMID 24172598]; dorsomorphin [PMID 27188386]; ethyl methanesulfonate [PMID 23649840].
PAG1 is affected by fonofos [PMID 22847954]; formaldehyde [PMID 23649840]; genistein [PMID 26865667, 32186404]; hydrogen peroxide [PMID 20044591]; irinotecan [PMID 18927307]; lipopolysaccharide [PMID 35811015]; melphalan [PMID 22363485]; methyl methanesulfonate [PMID 23649840]; methylmercury chloride [PMID 28001369]; nickel atom [PMID 25583101]; ochratoxin A [PMID 30559759]; paracetamol [PMID 21420995]; parathion [PMID 22847954]; perfluorooctanoic acid [PMID 36326898]; phenylmercury acetate [PMID 26272509, 27188386]; potassium chromate [PMID 22714537]; progesterone [PMID 20660070]; silicon dioxide [PMID 23806026]; sotorasib [PMID 36139627]; taurine [PMID 16579726]; temozolomide [PMID 31758290]; terbufos [PMID 22847954]; trametinib [PMID 36139627]; trichostatin A [PMID 24935251, 28542535]; tungsten molecular entity [PMID 28666766].
PAG1 is affected by urethane [PMID 28818685]; valproic acid [PMID 19101580, 23179753, 24383497, 24935251, 26272509, 27188386 and 2 more].
PAG1 is in a complex with RORA.